BAHD1 (Homo sapiens): relations recorded in Comparative Toxicogenomics Database
Pathway Commons computed the links between genes from records about chemicals. Many just mean that two genes share a chemical or a treatment in the cited papers.

BAHD1 has its state changed by CXCL8 [PMID 25435355, 28238931]; HSPA1A [PMID 25435355, 31730894].
BAHD1 is affected by 2-palmitoylglycerol [PMID 37199045]; CGP 52608 [PMID 28238834]; FR900359 [PMID 37730182]; Lactic Acid [PMID 30851411]; acrylamide [PMID 32763439]; benzo[a]pyrene [PMID 25435355, 27901495]; copper(II) sulfate [PMID 19549813]; cyclosporin A [PMID 25562108]; dicrotophos [PMID 28302478]; doxorubicin [PMID 29803840]; menadione [PMID 20044591]; methylmercury chloride [PMID 28001369]; ouabain [PMID 16412265]; urethane [PMID 28818685]; valproic acid [PMID 23179753, 29154799].
BAHD1 is in a complex with RORA.